lactoylglutathione lyase activity enabled by glo1 (D.rerio)
Organism: Danio rerio
Type: Gene Ontology causal activity model

Activities:
1. lactoylglutathione lyase activity, enabled by glo1 [mutant phenotype: PMID 31217350]

Gene products: glo1